Organism: Mus musculus

Receptors in cell-cell communication lists:
1. [this ligand] (Occludin): listed by CellChatDB v2, NicheNet v1; [this ligand] signalling; cell-cell contact; KEGG: mmu04514
2. Tgfbr1 (TGF-beta receptor type-1): listed by NicheNet v1; predicted
3. Tgfbr2 (TGF-beta receptor type-2): listed by NicheNet v1; predicted

Ligand: Ocln
Protein name: Occludin